Organism: Methanosarcina barkeri (strain Fusaro / DSM 804)

Member: Trimethylamine methyltransferase MttB, gene mttB (Mbar_A1502), UniProt P0C0W7, EC 2.1.1.250
  Co(I)-[trimethylamine-specific corrinoid protein] + trimethylamine + H(+) = methyl-Co(III)-[trimethylamine-specific corrinoid protein] + dimethylamine [RHEA:39287]
  Function: Catalyzes the transfer of a methyl group from trimethylamine to the corrinoid cofactor of MttC.

Pathway: methanogenesis from trimethylamine (one-carbon metabolism) in Methanosarcina barkeri (strain Fusaro / DSM 804).
